Curated chemical-gene interactions, Comparative Toxicogenomics Database
Organism: Homo sapiens

The compound results in increased expression of protein:
- CD86 (PMID 20457211)

Compound: potassium mercuric thiocyanate (MeSH C009005)
